# 1,5-Anhydro-4-deoxy-D-glycero-hex-1-en-3-ulose
KEGG compound C19826
Also called: Ascopyrone P; 5-Hydroxy-2-(hydroxymethyl)-2H-pyran-4(3H)-one

## Properties
- Formula: C6H8O4
- Exact mass: 144.0423
- Mol weight: 144.13

## Reactions
- 1,5-Anhydro-4-deoxy-D-glycero-hex-3-en-2-ulose <=> 1,5-Anhydro-4-deoxy-D-glycero-hex-1-en-3-ulose (R09705, EC 5.3.2.7)

## Cross-references
- PubChem: 135626293
